# ELF4/RUNX1
Type: complex
Organism: Homo sapiens
Identifier: SIGNOR-C47
Members: RUNX1, ELF4

Curated causal relations that act on it:
- ELF4 (ETS-related transcription factor Elf-4) is a component of ELF4/RUNX1 (complex).
  Evidence (PMID 10207087; Homo sapiens, leukemia cell): We readily detected an in vivo physical interaction between mef and aml1 proteins in kasumi-1 cells/ coexpression of mef and aml1b synergistically activates promoter function
- RUNX1 (Runt-related transcription factor 1) is a component of ELF4/RUNX1 (complex).
  Evidence (PMID 10207087; Homo sapiens, leukemia cell): We readily detected an in vivo physical interaction between mef and aml1 proteins in kasumi-1 cells/ coexpression of mef and aml1b synergistically activates promoter function